EC 2.7.7.6: DNA-directed RNA polymerase (part 4 of 4)

Reaction catalysed:
- RNA(n) + a ribonucleoside 5'-triphosphate = RNA(n+1) + diphosphate
Other names: DNA-dependent RNA polymerase; RNA nucleotidyltransferase (DNA-directed); RNA polymerase I; RNA polymerase II; RNA polymerase III
Comments:
- Catalyzes DNA-template-directed extension of the 3'-end of an RNA strand by one nucleotide at a time.
- Can initiate a chain de novo.
- In eukaryotes three forms of the enzyme have been distinguished on the basis of sensitivity of alpha-amanitin, and the type of RNA synthesized.
- See also EC 2.7.7.19 and EC 2.7.7.48.
Class: Transferases (EC 2.-.-.-) > Transferring phosphorus-containing groups (EC 2.7.-.-) > Nucleotidyltransferases (EC 2.7.7.-)
Rhea reactions: RNA(n) + a ribonucleoside 5'-triphosphate = RNA(n+1) + diphosphate (RHEA:21248)
Cofactors recorded on its proteins: Zn(2+) (1116), Mg(2+) (870), [3Fe-4S] cluster (16), Mn(2+) (1), a divalent metal cation (1)

- Rickettsia typhi (strain ATCC VR-144 / Wilmington): rpoA (Q68WA2), rpoB (P77941), rpoC (Q68XM7), rpoZ (Q68WF8)
- Rippkaea orientalis (strain PCC 8801 / RF-1) (Cyanothece sp. (strain PCC 8801)): rpoC1 (B7JWQ8)
- Roseiflexus castenholzii (strain DSM 13941 / HLO8): rpoA (A7NR36), rpoC (A7NJM0)
- Roseiflexus sp. (strain RS-1): rpoA (A5USG2), rpoB (A5USR7), rpoC (A5USR6)
- Roseobacter denitrificans (strain ATCC 33942 / OCh 114) (Erythrobacter sp. (strain OCh 114)) (Roseobacter denitrificans): rpoA (Q16AB8), rpoB (Q160X7), rpoC (Q160X8), rpoZ (Q16AJ3)
- Rubrobacter xylanophilus (strain DSM 9941 / JCM 11954 / NBRC 16129 / PRD-1): rpoA (Q1AU56), rpoB (Q1AU22), rpoC (Q1AU23), rpoZ (Q1AVZ4)
- Ruegeria pomeroyi (strain ATCC 700808 / DSM 15171 / DSS-3) (Silicibacter pomeroyi): rpoA (Q5LW32), rpoB (Q5LMQ5), rpoC (Q5LMQ6), rpoZ (Q5LNK0)
- Ruegeria sp. (strain TM1040) (Silicibacter sp.): rpoA (Q1GK04), rpoB (Q1GK49), rpoC (Q1GK48), rpoZ (Q1GDG8)
- Ruminiclostridium cellulolyticum (strain ATCC 35319 / DSM 5812 / JCM 6584 / H10) (Clostridium cellulolyticum): rpoA (B8I808), rpoZ (B8I2Z7)
- Ruthia magnifica subsp. Calyptogena magnifica: rpoA (A1AVM5), rpoB (A1AX75), rpoC (A1AX74), rpoZ (A1AW62)
- Saccharolobus islandicus (strain L.S.2.15 / Lassen #1) (Sulfolobus islandicus): rpo10 (C3MJQ1), rpo11 (C3MRD1), rpo12 (C3MQX1), rpo1C (C3MRK4), rpo3 (C3MJP7), rpo5 (C3MRK1)
- Saccharolobus islandicus (strain M.14.25 / Kamchatka #1) (Sulfolobus islandicus): rpo10 (C3MZ09), rpo11 (C3MXM0), rpo12 (C3MWV9), rpo1C (C3MYA0), rpo3 (C3MZ05), rpo5 (C3MY97), rpo6 (C3MUV8)
- Saccharolobus islandicus (strain M.16.27) (Sulfolobus islandicus): rpo10 (C3N058), rpo11 (C3MZG6), rpo12 (C3N6M6), rpo1C (C3MZM9), rpo3 (C3N054), rpo5 (C3MZM6), rpo6 (C3N5H2)
- Saccharolobus islandicus (strain M.16.4 / Kamchatka #3) (Sulfolobus islandicus): rpo10 (C4KJ97), rpo11 (C4KIP6), rpo12 (C4KI98), rpo1C (C4KIV9), rpo3 (C4KJ93), rpo5 (C4KIV6), rpo6 (C4KH38)
- Saccharolobus islandicus (strain Y.G.57.14 / Yellowstone #1) (Sulfolobus islandicus): rpo10 (C3N8S2), rpo11 (C3N7I8), rpo12 (C3N740), rpo1C (C3N7Q1), rpo3 (C3N8R8), rpo5 (C3N7P8)
- Saccharolobus islandicus (strain Y.N.15.51 / Yellowstone #2) (Sulfolobus islandicus): rpo10 (C3NMP6), rpo11 (C3NFY8), rpo12 (C3NGJ6), rpo1C (C3NFS2), rpo3 (C3NMQ0), rpo5 (C3NFS5)
- Saccharolobus shibatae (strain ATCC 51178 / DSM 5389 / JCM 8931 / NBRC 15437 / B12) (Sulfolobus shibatae): rpo10 (B8YB63), rpo11 (B8YB62), rpo12 (B8YB64), rpo13 (B8YB65), rpo1C (B8YB54), rpo1N (B8YB53), rpo2 (B8YB55), rpo3 (B8YB56), rpo4 (B8YB58), rpo5 (B8YB60), rpo6 (B8YB61), rpo7 (B8YB57), rpo8 (B8YB59)
- Saccharolobus solfataricus (strain ATCC 35092 / DSM 1617 / JCM 11322 / P2) (Sulfolobus solfataricus): rpo10 (Q980Z8), rpo11 (Q980K0), rpo12 (Q97ZX7), rpo13 (Q980B8), rpo1C (P58192), rpo1N (Q980R2), rpo2 (Q980R1), rpo3 (P95989), rpo4 (Q7LXK4), rpo5 (Q980Q9), rpo6 (Q97ZJ9), rpo7 (Q980A3), rpo8 (Q980L5)
- Saccharomyces cerevisiae (strain ATCC 204508 / S288c) (Baker's yeast): RPA190 (P10964), RPA135 (P22138), RPO21 (P04050), RPB2 (P08518), RPO31 (P04051), RET1 (P22276), RPO41 (P13433)
- Saccharophagus degradans (strain 2-40 / ATCC 43961 / DSM 17024): rpoA (Q21M33), rpoB (Q21M93), rpoC (Q21M92), rpoZ (Q21EC8)
- Saccharopolyspora erythraea (strain ATCC 11635 / DSM 40517 / JCM 4748 / NBRC 13426 / NCIMB 8594 / NRRL 2338): rpoA (A4FPJ2), rpoB (A4FPP3), rpoC (A4FPP2), rpoZ (A4FBI2)
- Saccharum hybrid (Sugarcane): rpoA (Q6L370), rpoB (Q6L3A7), rpoC1 (Q6L3A6), rpoC2 (Q6L3A5)
- Saccharum officinarum (Sugarcane): rpoA (Q6ENT2), rpoB (Q6ENX3), rpoC1 (Q6ENX2), rpoC2 (Q6ENX1)
- Salinibacter ruber (strain DSM 13855 / M31): rpoA (Q2S3N9), rpoB (Q2S1Q5), rpoC (Q2S1Q6)
- Salinispora arenicola (strain CNS-205): rpoC (A8M538), rpoZ (A8LY23)
- Salinispora tropica (strain ATCC BAA-916 / DSM 44818 / JCM 13857 / NBRC 105044 / CNB-440): rpoC (A4XBQ5), rpoZ (A4X624)
- Salmonella agona (strain SL483): rpoB (B5F0W7), rpoZ (B5EY10)
- Salmonella arizonae (strain ATCC BAA-731 / CDC346-86 / RSK2980): rpoB (A9MHF1), rpoC (A9MHE9), rpoZ (A9MKM3)
- Salmonella choleraesuis (strain SC-B67): rpoA (Q57J56), rpoB (Q57H69), rpoC (Q57H68), rpoZ (Q57I91)
- Salmonella dublin (strain CT_02021853): rpoB (B5FQJ9), rpoZ (B5FM73)
- Salmonella enteritidis PT4 (strain P125109): rpoB (B5QYD8), rpoZ (B5QTY1)
- Salmonella gallinarum (strain 287/91 / NCTC 13346): rpoB (B5RFK1), rpoZ (B5RG73)
- Salmonella heidelberg (strain SL476): rpoB (B4TCS4), rpoZ (B4T9Z3)
- Salmonella newport (strain SL254): rpoB (B4T0Y9), rpoZ (B4SXF1)
- Salmonella paratyphi A (strain AKU_12601): rpoB (B5BJQ3), rpoZ (B5BI24)
- Salmonella paratyphi A (strain ATCC 9150 / SARB42): rpoA (Q5PK10), rpoB (Q5PK93), rpoC (Q5PK92), rpoZ (Q5PC39)
- Salmonella paratyphi B (strain ATCC BAA-1250 / SPB7): rpoB (A9N0J4), rpoC (A9N0J5), rpoZ (A9MVP7)
- Salmonella paratyphi C (strain RKS4594): rpoB (C0Q2R7), rpoZ (C0Q1Y1)
- Salmonella schwarzengrund (strain CVM19633): rpoB (B4TQJ5), rpoZ (B4U000)
- Salmonella typhi: rpoA (P0A7Z8), rpoB (Q8Z320), rpoC (P0A2R5), rpoZ (P0A804)
- Salmonella typhimurium (strain LT2 / SGSC1412 / ATCC 700720): rpoA (P0A7Z7), rpoB (P06173), rpoC (P0A2R4), rpoZ (P0A803)
- Saponaria officinalis (Common soapwort) (Lychnis saponaria): rpoB (P08036)
- Schizosaccharomyces pombe (strain 972 / ATCC 24843) (Fission yeast): rpa1 (P15398), rpa2 (Q9P7X8), rpb1 (P36594), rpb2 (Q02061), rpc1 (O94666), rpc2 (Q10233), rpo41 (O13993)
- Secale cereale (Rye): rpoA (Q6YLW2)
- Secale strictum (Mountain rye) (Triticum strictum): rpoA (P93964)
- Serratia proteamaculans (strain 568): rpoA (A8GKH3), rpoB (A8G8E7), rpoC (A8G8E8), rpoZ (A8GLH0)
- Sheeppox virus (strain KS-1) (SPPV) (Capripoxvirus (strain KS-1)): RPO132 (P16716), RPO35 (P19749)
- Shewanella amazonensis (strain ATCC BAA-1098 / SB2B): rpoA (A1S243), rpoB (A1S211), rpoC (A1S212), rpoZ (A1S270)
- Shewanella baltica (strain OS155 / ATCC BAA-1091): rpoA (A3DA47), rpoB (A3DB95), rpoZ (A3CZH4)
- Shewanella baltica (strain OS185): rpoA (A6WHV3), rpoB (A6WHS1), rpoC (A6WHS2), rpoZ (A6WI83)
- Shewanella baltica (strain OS195): rpoC (A9KW96), rpoZ (A9KXX5)
- Shewanella baltica (strain OS223): rpoB (B8EBL2), rpoC (B8EBL1), rpoZ (B8E4F6)
- Shewanella denitrificans (strain OS217 / ATCC BAA-1090 / DSM 15013): rpoA (Q12ST4), rpoB (Q12SW6), rpoC (Q12SW5), rpoZ (Q12IL7)
- Shewanella frigidimarina (strain NCIMB 400): rpoA (Q089M9), rpoB (Q089R1), rpoC (Q089R0), rpoZ (Q088T8)
- Shewanella halifaxensis (strain HAW-EB4): rpoC (B0TM18), rpoZ (B0TPU5)
- Shewanella loihica (strain ATCC BAA-1088 / PV-4): rpoA (A3Q9A7), rpoB (A3Q975), rpoC (A3Q976), rpoZ (A3QIR6)
- Shewanella oneidensis (strain ATCC 700550 / JCM 31522 / CIP 106686 / LMG 19005 / NCIMB 14063 / MR-1): rpoA (Q8EK47), rpoB (Q8EK74), rpoC (Q8EK73), rpoZ (Q8EJU7)
- Shewanella pealeana (strain ATCC 700345 / ANG-SQ1): rpoB (A8GYW9), rpoC (A8GYX0), rpoZ (A8H9F1)
- Shewanella piezotolerans (strain WP3 / JCM 13877): rpoB (B8CNC5), rpoC (B8CNC6), rpoZ (B8CHM9)
- Shewanella putrefaciens (strain CN-32 / ATCC BAA-453): rpoA (A4YBV8), rpoB (A4YBZ0), rpoC (A4YBY9), rpoZ (A4YBK6)
- Shewanella sediminis (strain HAW-EB3): rpoB (A8G1F5), rpoC (A8G1F4), rpoZ (A8FQ25)
- Shewanella sp. (strain ANA-3): rpoA (A0KRP9), rpoB (A0KRL7), rpoC (A0KRL8), rpoZ (A0L1W0)
- Shewanella sp. (strain DB6705): rpoA (P74963)
- Shewanella sp. (strain MR-4): rpoA (Q0HNR2), rpoB (Q0HNU4), rpoC (Q0HNU3), rpoZ (Q0HE39)
- Shewanella sp. (strain MR-7): rpoA (Q0I080), rpoB (Q0I0B2), rpoC (Q0I0B1), rpoZ (Q0HZX2)
- Shewanella sp. (strain W3-18-1): rpoA (A1RED9), rpoB (A1REA7), rpoC (A1REA8), rpoZ (A1RPI1)
- Shewanella violacea: rpoB (Q9KW14), rpoC (Q9KW13)
- Shewanella violacea (strain JCM 10179 / CIP 106290 / LMG 19151 / DSS12): rpoA (Q9S0Q8), rpoZ (Q7WZE4)
- Shewanella woodyi (strain ATCC 51908 / MS32): rpoB (B1KMZ0), rpoC (B1KMY9), rpoZ (B1KLV2)
- Shigella boydii serotype 18 (strain CDC 3083-94 / BS512): rpoB (B2TWH3), rpoC (B2TWH4), rpoZ (B2TTX9)
- Shigella boydii serotype 4 (strain Sb227): rpoA (Q31VY1), rpoB (Q31U10), rpoC (Q31U09), rpoZ (Q31UQ7)
- Shigella dysenteriae serotype 1 (strain Sd197): rpoA (Q32B56), rpoB (Q32AF9), rpoC (Q32AG0), rpoZ (Q329K7)
- Shigella flexneri: rpoA (P0A7Z9), rpoB (P0A8V5), rpoC (P0A8T9), rpoZ (Q83PM8)
- Shigella flexneri serotype 5b (strain 8401): rpoA (Q0T007), rpoB (Q0SY13), rpoC (Q0SY12), rpoZ (Q0SYH7)
- Shigella sonnei (strain Ss046): rpoA (Q3YWW4), rpoB (Q3YUZ7), rpoC (Q3YUZ6), rpoZ (Q3YW12)
- Shouchella clausii (strain KSM-K16) (Alkalihalobacillus clausii): rpoA (Q5WLN5), rpoB (Q5WLS0), rpoC (Q5WLR9), rpoY (Q5WFA1), rpoZ (Q5WFK4)
- Silene latifolia (White campion) (Bladder campion): rpoB (Q589C0), rpoC1 (Q589B9), rpoC2 (Q589B8)
- Sinapis alba (White mustard) (Brassica hirta): rpoA (Q9XQN8), rpoB (P46818), rpoC1 (P46819), rpoC2 (Q9THV5)
- Sinorhizobium fredii (strain NBRC 101917 / NGR234): rpoA (C3MB03), rpoB (C3MAX2)
- Sinorhizobium medicae (strain WSM419) (Ensifer medicae): rpoA (A6U883), rpoB (A6U851), rpoC (A6U852), rpoZ (A6U7A2)
- Sodalis glossinidius (strain morsitans): rpoA (Q2NQP7), rpoB (Q2NWR6), rpoC (Q2NWR5), rpoZ (Q2NQS8)
- Solanum bulbocastanum (Ornamental nightshade): rpoA (Q2MIF6), rpoB (Q2MIJ5), rpoC1 (Q2MIJ6), rpoC2 (Q2MIJ7)
- Solanum lycopersicum (Tomato) (Lycopersicon esculentum): RPB2 (Q42877), rpoA (Q2MI69), rpoB (Q2MIA8), rpoC1 (Q2MIA9), rpoC2 (Q2MIB0)
- Solanum tuberosum (Potato): rpoA (Q2VEE8), rpoB (Q2VEI4), rpoC1 (Q2VEI5), rpoC2 (Q2VEI6)
- Solibacter usitatus (strain Ellin6076): rpoA (Q01WC0), rpoB (Q01VB1), rpoC (Q01VB2)
- Solidesulfovibrio magneticus (strain ATCC 700980 / DSM 13731 / RS-1) (Desulfovibrio magneticus): rpoA (C4XLK3), rpoB (C4XIN9), rpoZ (C4XRE2)
- Sorangium cellulosum (strain So ce56) (Polyangium cellulosum (strain So ce56)): rpoA (A9FGB8), rpoB (A9GRB1), rpoC (A9GRB4)
- Sorghum bicolor (Sorghum) (Sorghum vulgare): rpoA (A1E9V6), rpoB (A1E9R4), rpoC1 (A1E9R5), rpoC2 (Q01923)
- Sphingopyxis alaskensis (strain DSM 13593 / LMG 18877 / RB2256) (Sphingomonas alaskensis): rpoA (Q1GVN6), rpoB (Q1GT23), rpoC (Q1GT24), rpoZ (Q1GSQ7)
- Spinacia oleracea (Spinach): rpoA (P06505), rpoB (P11703), rpoC1 (P11705), rpoC2 (P11704)
- Spirogyra maxima (Green alga): rpoA (O98462)
- Spiroplasma citri: rpoB (P47767)
- Spodoptera littoralis nuclear polyhedrosis virus (SlNPV): LEF-8 (O57030)
- Staphylococcus aureus: rpoC (P0C1T4)
- Staphylococcus aureus (strain COL): rpoA (Q5HDY4), rpoB (Q5HID3), rpoC (Q5HID2), rpoY (Q5HGZ4), rpoZ (Q5HGM2)
- Staphylococcus aureus (strain JH1): rpoB (A6TZ19), rpoY (A6U0Q8), rpoZ (A6U129)
- Staphylococcus aureus (strain JH9): rpoB (A5IQ96), rpoY (A5IRX7), rpoZ (A5IS95)
- Staphylococcus aureus (strain MRSA252): rpoA (Q6GEK9), rpoB (Q6GJC6), rpoC (Q6GJC5), rpoY (Q6GHZ5), rpoZ (Q6GHM5)
- Staphylococcus aureus (strain MSSA476): rpoA (Q6G797), rpoB (Q6GBU5), rpoC (Q6GBU4), rpoY (Q6GAC4), rpoZ (Q6GA03)
- Staphylococcus aureus (strain MW2): rpoA (P66707), rpoB (P60279), rpoC (P60286), rpoY (Q8NX79), rpoZ (P66727)
- Staphylococcus aureus (strain Mu3 / ATCC 700698): rpoA (A7X5C4), rpoB (A7WYW7), rpoZ (A7X1G4)
- Staphylococcus aureus (strain Mu50 / ATCC 700699): rpoA (P66705), rpoB (Q932F8), rpoC (P60284), rpoY (Q931U1), rpoZ (P66725)
- Staphylococcus aureus (strain N315): rpoA (P66706), rpoB (P60278), rpoC (P60285), rpoY (Q99V08), rpoZ (P66726)
- Staphylococcus aureus (strain NCTC 8325 / PS 47): rpoA (Q2FW32), rpoB (P47768), rpoC (Q2G0N5), rpoY (Q2FZG8), rpoZ (Q2G1T9)
- Staphylococcus aureus (strain Newman): rpoA (A6QJ66), rpoB (A6QEJ4)
- Staphylococcus aureus (strain USA300 / TCH1516): rpoB (A8YZP0), rpoY (A8Z1M9), rpoZ (A8Z3P7)
- Staphylococcus aureus (strain USA300): rpoA (Q2FER5), rpoB (Q2FJ98), rpoC (Q2FJ97), rpoY (Q2FHZ0), rpoZ (Q2FHM8)
- Staphylococcus aureus (strain bovine RF122 / ET3-1): rpoA (Q2YYM2), rpoB (Q2YSB9), rpoC (Q2YSB8), rpoY (Q2YX59), rpoZ (Q2YXF8)
- Staphylococcus carnosus (strain TM300): rpoB (B9DKV0), rpoY (B9DQ10), rpoZ (B9DPL6)
- Staphylococcus epidermidis (strain ATCC 12228 / FDA PCI 1200): rpoA (Q8CRI4), rpoB (Q8CQ84), rpoC (Q8CQ83), rpoY (Q8CT15), rpoZ (Q8CSW3)
- Staphylococcus epidermidis (strain ATCC 35984 / DSM 28319 / BCRC 17069 / CCUG 31568 / BM 3577 / RP62A): rpoA (Q5HM25), rpoB (Q5HRL0), rpoC (Q5HRK9), rpoY (Q5HQ79), rpoZ (Q5HPY0)
- Staphylococcus haemolyticus (strain JCSC1435): rpoA (Q4L888), rpoB (Q4L3K3), rpoC (Q4L3K4), rpoY (Q4L5A4), rpoZ (Q4L5R2)
- Staphylococcus saprophyticus subsp. saprophyticus (strain ATCC 15305 / DSM 20229 / NCIMB 8711 / NCTC 7292 / S-41): rpoA (Q49ZE2), rpoB (Q49V52), rpoC (Q49V53), rpoY (Q49WL4), rpoZ (Q49WZ2)
- Staphylothermus marinus (strain ATCC 43588 / DSM 3639 / JCM 9404 / F1): rpo10 (A3DMR0), rpo5 (A3DMP2)
- Staurastrum punctulatum (Green alga) (Cosmoastrum punctulatum): rpoA (Q32RU7), rpoB (Q32RW5), rpoC1 (Q32RY3), rpoC2 (Q32RY2)
- Stenotrophomonas maltophilia (strain K279a): rpoA (B2FQK8), rpoB (B2FQ38), rpoC (B2FQ39), rpoZ (B2FT05)
- Stenotrophomonas maltophilia (strain R551-3): rpoA (B4SLH5), rpoB (B4SKV6), rpoZ (B4STZ5)
- Stigeoclonium helveticum (Green alga): rpoA (Q06SF7), rpoB1 (Q06SE7), rpoB2 (Q06SF4), rpoC2 (Q06SF2)
- Streptococcus agalactiae serotype III (strain NEM316): rpoA (Q8CX32), rpoB (Q8E7J8), rpoC (Q8E7J7), rpoY (Q8E3F6), rpoZ (P66728)
- Streptococcus agalactiae serotype Ia (strain ATCC 27591 / A909 / CDC SS700): rpoA (Q3K3U4), rpoB (Q3K3L2), rpoC (Q3K3L1), rpoY (Q3JZC4), rpoZ (Q3K367)
- Streptococcus agalactiae serotype V (strain ATCC BAA-611 / 2603 V/R): rpoA (Q8E2B1), rpoB (Q8E239), rpoC (Q8E238), rpoY (Q8DXT6), rpoZ (P66729)
- Streptococcus equi subsp. equi (strain 4047): rpoB (C0M7C8), rpoC (C0M7R5), rpoY (C0M9J2), rpoZ (C0M782)
- Streptococcus equi subsp. zooepidemicus (strain H70): rpoB (C0MEE3), rpoC (C0MEE4), rpoY (C0MF12), rpoZ (C0MH28)
- Streptococcus equi subsp. zooepidemicus (strain MGCS10565): rpoB (B4U047), rpoY (B4U0X4), rpoZ (B4U4H7)
- Streptococcus gordonii (strain Challis / ATCC 35105 / BCRC 15272 / CH1 / DL1 / V288): rpoA (A8AZJ9), rpoB (A8AZI3), rpoC (A8AZI2), rpoY (A8AUS9)
- Streptococcus mutans serotype c (strain ATCC 700610 / UA159): rpoA (Q8DS36), rpoB (Q8DS46), rpoC (Q8DS47), rpoY (Q8DVU6), rpoZ (Q8DVK5)
- Streptococcus pneumoniae (strain 70585): rpoB (C1CA06), rpoC (C1CA05), rpoY (C1CAF1), rpoZ (C1C8X4)
- Streptococcus pneumoniae (strain ATCC 700669 / Spain 23F-1): rpoB (B8ZNW7), rpoC (B8ZNW6), rpoY (B8ZK08), rpoZ (B8ZMR0)
- Streptococcus pneumoniae (strain ATCC BAA-255 / R6): rpoA (P66709), rpoB (Q8DNF0), rpoC (Q8DNF1), rpoY (Q8DRH6), rpoZ (P66731)
- Streptococcus pneumoniae (strain CGSP14): rpoC (B2IM39), rpoY (B2IRK6), rpoZ (B2IS88)
- Streptococcus pneumoniae (strain Hungary19A-6): rpoB (B1I8R4), rpoC (B1I8R3), rpoY (B1I837), rpoZ (B1I7K0)
- Streptococcus pneumoniae (strain JJA): rpoB (C1CGP4), rpoC (C1CGP3), rpoY (C1CBU5), rpoZ (C1CFV9)
- Streptococcus pneumoniae (strain P1031): rpoB (C1CMQ8), rpoC (C1CMQ7), rpoY (C1CI34), rpoZ (C1CM73)
- Streptococcus pneumoniae (strain Taiwan19F-14): rpoB (C1CTL4), rpoC (C1CTL3), rpoY (C1CP08), rpoZ (C1CSZ6)
- Streptococcus pneumoniae serotype 19F (strain G54): rpoB (B5E2F3), rpoC (B5E2F2), rpoY (B5E609), rpoZ (B5E7F9)
- Streptococcus pneumoniae serotype 2 (strain D39 / NCTC 7466): rpoA (Q04ML1), rpoB (Q04IK6), rpoC (Q04IK7), rpoY (Q04MU7), rpoZ (Q04J38)
- Streptococcus pneumoniae serotype 4 (strain ATCC BAA-334 / TIGR4): rpoA (P66708), rpoB (Q97NQ7), rpoC (Q97NQ8), rpoY (Q97T34), rpoZ (P66730)
- Streptococcus pyogenes: rpoC (P0C0D9)
- Streptococcus pyogenes serotype M1: rpoA (P66710), rpoB (Q9A1U1), rpoC (P0C0E0), rpoY (Q99Y43), rpoZ (P68840)
- Streptococcus pyogenes serotype M12 (strain MGAS2096): rpoA (Q1JE33), rpoB (Q1JE20), rpoC (Q1JE19), rpoY (Q1J9Y9), rpoZ (Q1JAJ5)
- Streptococcus pyogenes serotype M12 (strain MGAS9429): rpoA (Q1JNZ1), rpoB (Q1JNX8), rpoC (Q1JNX6), rpoY (Q1JK37), rpoZ (Q1JKP7)
- Streptococcus pyogenes serotype M18 (strain MGAS8232): rpoA (P66711), rpoB (Q8P2Y3), rpoC (Q8P2Y2), rpoY (Q7CMT4), rpoZ (P68842)
- Streptococcus pyogenes serotype M2 (strain MGAS10270): rpoA (Q1JJ35), rpoB (Q1JJ23), rpoC (Q1JJ22), rpoZ (Q1JFN8)
- Streptococcus pyogenes serotype M28 (strain MGAS6180): rpoA (Q48VS3), rpoB (Q48VR1), rpoC (Q48VR0), rpoY (Q48RG4), rpoZ (Q48S19)
- Streptococcus pyogenes serotype M3 (strain ATCC BAA-595 / MGAS315): rpoA (P0DF28), rpoB (P0DF30), rpoC (P0DF32), rpoY (P0DH18), rpoZ (P0DF36)
- Streptococcus pyogenes serotype M3 (strain SSI-1): rpoA (P0DF29), rpoB (P0DF31), rpoC (P0DF33), rpoY (P0DH19), rpoZ (P0DF37)
- Streptococcus pyogenes serotype M4 (strain MGAS10750): rpoA (Q1J8Y7), rpoB (Q1J8X1), rpoC (Q1J8X0), rpoZ (Q1J5I7)
- Streptococcus pyogenes serotype M49 (strain NZ131): rpoB (B5XJ72), rpoY (B5XIE6), rpoZ (B5XMI5)
- Streptococcus pyogenes serotype M5 (strain Manfredo): rpoA (A2RC40), rpoB (A2RC51), rpoC (A2RC52), rpoY (A2RCM6), rpoZ (A2RD68)
- Streptococcus pyogenes serotype M6 (strain ATCC BAA-946 / MGAS10394): rpoA (Q5XEA9), rpoB (Q5XE97), rpoC (Q5XE96), rpoY (Q5XA23), rpoZ (Q5XAP2)
- Streptococcus sanguinis (strain SK36): rpoA (A3CK90), rpoB (A3CKD3), rpoC (A3CKD4), rpoY (A3CKR5), rpoZ (A3CPX6)
- Streptococcus suis (strain 05ZYH33): rpoA (A4VSH8), rpoB (A4VSK2), rpoC (A4VSK3), rpoZ (A4VTF1)
- Streptococcus suis (strain 98HAH33): rpoA (A4VYR8), rpoB (A4VYU3), rpoC (A4VYU4), rpoZ (A4VZM9)
- Streptococcus thermophilus (strain ATCC BAA-250 / LMG 18311): rpoA (Q5M2D9), rpoB (Q5M2F5), rpoC (Q5M2F6), rpoY (Q5M2N4), rpoZ (Q5M3I5)
- Streptococcus thermophilus (strain ATCC BAA-491 / LMD-9): rpoA (Q03IH7), rpoB (Q03IK2), rpoC (Q03IK3), rpoY (Q03IT3), rpoZ (Q03JR1)
- Streptococcus thermophilus (strain CNRZ 1066): rpoA (Q5LXT7), rpoB (Q5LXV3), rpoC (Q5LXV4), rpoY (Q5LY29), rpoZ (Q5LYX2)
- Streptococcus uberis (strain ATCC BAA-854 / 0140J): rpoB (B9DSZ5), rpoC (B9DSZ6), rpoY (B9DVR0), rpoZ (B9DV47)
- Streptomyces avermitilis (strain ATCC 31267 / DSM 46492 / JCM 5070 / NBRC 14893 / NCIMB 12804 / NRRL 8165 / MA-4680): rpoA1 (P60313), rpoA2 (Q82QR5), rpoB (Q82DQ5), rpoC (Q82DQ4), rpoZ (Q827Q2)
- Streptomyces coelicolor (strain ATCC BAA-471 / A3(2) / M145): rpoA (P60312), rpoB (Q9L0L0), rpoC (Q8CJT1), rpoZ (Q9KXS1)
- Streptomyces granaticolor: rpoA (Q9X4V6)
- Streptomyces griseus subsp. griseus (strain JCM 4626 / CBS 651.72 / NBRC 13350 / KCC S-0626 / ISP 5235): rpoA (B1W3Y0), rpoC (B1W441), rpoZ (B1W468)
- Streptomyces kasugaensis: rpoZ (Q8GAU3)
- Stutzerimonas stutzeri (strain A1501) (Pseudomonas stutzeri): rpoA (A4VHQ5), rpoB (A4VHM3), rpoC (A4VHM4), rpoZ (A4VGR5)
- Sulfolobus acidocaldarius (strain ATCC 33909 / DSM 639 / JCM 8929 / NBRC 15157 / NCIMB 11770): rpo10 (P39472), rpo11 (P46217), rpo12 (Q4JAE8), rpo13 (Q4JAJ6), rpo1C (P11514), rpo1N (P11512), rpo2 (P11513), rpo3 (P39471), rpo4 (Q4JB12), rpo5 (P11521), rpo6 (P39463), rpo7 (P39466), rpo8 (Q4JAY4)
- Sulfurihydrogenibium sp. (strain YO3AOP1): rpoC (B2V7L9)
- Sulfurimonas denitrificans (strain ATCC 33889 / DSM 1251) (Thiomicrospira denitrificans (strain ATCC 33889 / DSM 1251)): rpoA (Q30TS3), rpoB (Q30TP7), rpoC (Q30TP6)
- Sulfurisphaera tokodaii (strain DSM 16993 / JCM 10545 / NBRC 100140 / 7) (Sulfolobus tokodaii): rpo10 (Q96YW4), rpo11 (Q96YA7), rpo12 (Q975R9), rpo1C (Q976A6), rpo3 (Q96YW0), rpo5 (Q976A3), rpo6 (Q972B1)
- Sulfurovum sp. (strain NBC37-1): rpoA (A6QCS4), rpoB (A6Q6I2), rpoC (A6Q6I3), rpoZ (A6QB34)
- Symbiobacterium thermophilum (strain DSM 24528 / JCM 14929 / IAM 14863 / T): rpoA (Q67JX1), rpoB (Q67JT3), rpoC (Q67JT4), rpoZ (Q67PR8)
- Synechococcus elongatus (strain ATCC 33912 / PCC 7942 / FACHB-805) (Anacystis nidulans R2): rpoA (Q31L30), rpoB (Q31N17), rpoC1 (P42079), rpoC2 (Q31N15), rpoZ (Q31MH9)
- Synechococcus sp. (strain ATCC 27144 / PCC 6301 / SAUG 1402/1) (Anacystis nidulans): rpoA (O24710), rpoB (Q5MZ23), rpoC1 (Q5MZ22), rpoC2 (Q5MZ21), rpoZ (Q5MZE9)
- Synechococcus sp. (strain CC9311): rpoA (Q0ID28), rpoB (Q0I7L7), rpoC1 (Q0I7L8), rpoC2 (Q0I7L9), rpoZ (Q0I7V6)
- Synechococcus sp. (strain CC9605): rpoA (Q3AMQ3), rpoB (Q3AHX5), rpoC1 (Q3AHX6), rpoC2 (Q3AHX7), rpoZ (Q3AHN5)
- Synechococcus sp. (strain CC9902): rpoA (Q3AW70), rpoB (Q3AZA4), rpoC1 (Q3AZA3), rpoC2 (Q3AZA2), rpoZ (Q3AZJ0)
- Synechococcus sp. (strain JA-2-3B'a(2-13)) (Cyanobacteria bacterium Yellowstone B-Prime): rpoA (Q2JL74), rpoB (Q2JJ19), rpoC1 (Q2JJ18), rpoC2 (Q2JJ17), rpoZ (Q2JJC6)
- Synechococcus sp. (strain JA-3-3Ab) (Cyanobacteria bacterium Yellowstone A-Prime): rpoA (Q2JUJ5), rpoB (Q2JX64), rpoC1 (Q2JQT5), rpoC2 (Q2JQT4), rpoZ (Q2JXT8)
- Synechococcus sp. (strain RCC307): rpoA (A5GVY3), rpoB (A5GVF3), rpoC1 (A5GVF1), rpoC2 (A5GVF0)
- Synechococcus sp. (strain WH7803): rpoA (A5GIS2), rpoB (A5GNH3), rpoC1 (Q55346), rpoC2 (A5GNH1), rpoZ (A5GNA0)
- Synechococcus sp. (strain WH8103): rpoC1 (Q55348)
- Synechocystis sp. (strain ATCC 27184 / PCC 6803 / Kazusa): rpoA (P73297), rpoB (P77965), rpoC1 (P74177), rpoC2 (P73334), rpoZ (P74352)
- Syntrophobacter fumaroxidans (strain DSM 10017 / MPOB): rpoA (A0LIL7), rpoB (A0LII4), rpoC (A0LII5), rpoZ (A0LJ43)
- Syntrophomonas wolfei subsp. wolfei (strain DSM 2245B / Goettingen): rpoA (Q0AUK9), rpoB (Q0AUH2), rpoC (Q0AUH3), rpoZ (Q0AXK9)
- Syntrophotalea carbinolica (strain DSM 2380 / NBRC 103641 / GraBd1) (Pelobacter carbinolicus): rpoA (Q3A6M0), rpoB (Q3A6Q4), rpoC (Q3A6Q3), rpoZ (Q3A522)
- Syntrophus aciditrophicus (strain SB): rpoA (Q2LQC9), rpoB (Q2LQ87), rpoC (Q2LQ86), rpoZ (Q2LQ83)
- Taeniatherum caput-medusae (Medusahead) (Elymus caput-medusae): rpoA (Q7GED0)
- Takakia lepidozioides (Moss): rpoA (Q60F88)
- Teredinibacter turnerae (strain ATCC 39867 / T7901): rpoB (C5BQ39), rpoZ (C5BLF6)
- Tetradesmus obliquus (Green alga) (Acutodesmus obliquus): rpoA (P19587), rpoB1 (Q1KVX4), rpoB2 (Q1KVX5), rpoC1 (Q1KVT3), rpoC2 (Q1KVX8)
- Thalassiosira pseudonana (Marine diatom) (Cyclotella nana): rpoA (A0T0Z4), rpoB (A0T0R1), rpoC1 (A0T0R0), rpoC2 (A0T0Q9)
- Theileria parva (East coast fever infection agent): rpoB (Q4MY95)
- Thermoanaerobacter pseudethanolicus (strain ATCC 33223 / 39E) (Clostridium thermohydrosulfuricum): rpoA (B0KCM8), rpoB (B0KCJ2), rpoC (B0KCJ3), rpoZ (B0KA14)
- Thermoanaerobacter sp. (strain X514): rpoA (B0K5S1), rpoB (B0K5G8), rpoC (B0K5G9), rpoZ (B0K295)
- Thermobifida fusca (strain YX): rpoA (Q47LM1), rpoB (Q47LI5), rpoC (Q47LI6), rpoZ (Q47R16)
- Thermococcus celer (strain ATCC 35543 / DSM 2476 / JCM 8558 / Vu 13): rpo1C (P29158), rpo1N (P31813), rpo2 (P31814), rpo5 (P31815)
- Thermococcus gammatolerans (strain DSM 15229 / JCM 11827 / EJ3): rpo11 (C5A5J3), rpo1C (C5A207), rpo5 (C5A210), rpo6 (C5A244)
- Thermococcus kodakarensis (strain ATCC BAA-918 / JCM 12380 / KOD1) (Pyrococcus kodakaraensis (strain KOD1)): rpo10 (Q5JJC9), rpo11 (Q5JE88), rpo12 (Q5JDM8), rpo1C (Q5JE34), rpo3 (Q5JJF4), rpo5 (Q5JE31), rpo6 (Q5JJD0)
- Thermococcus onnurineus (strain NA1): rpo10 (B6YSQ7), rpo11 (B6YTH7), rpo12 (B6YTZ7), rpo1C (B6YT17), rpo5 (B6YT14), rpo6 (B6YSQ8)
- Thermococcus sibiricus (strain DSM 12597 / MM 739): rpo11 (C6A1R5), rpo5 (C6A1F8)
- Thermodesulfovibrio yellowstonii (strain ATCC 51303 / DSM 11347 / YP87): rpoC (B5YFV7), rpoZ (B5YJ35)
- Thermofilum pendens (strain DSM 2475 / Hrk 5): rpo5 (A1RWW7), rpo6 (A1RWX0)
- Thermoplasma acidophilum (strain ATCC 25905 / DSM 1728 / JCM 9062 / NBRC 15155 / AMRC-C165): rpo10 (Q9HL09), rpo11 (Q9HIC5), rpo1C (Q03586), rpo1N (Q03585), rpo2 (Q03587), rpo3 (Q9HJD9), rpo5 (Q03588), rpo6 (Q9HJ14)
- Thermoplasma volcanium (strain ATCC 51530 / DSM 4299 / JCM 9571 / NBRC 15438 / GSS1): rpo10 (Q979K0), rpo11 (Q978F5), rpo1C (Q979F5), rpo3 (Q97B93), rpo5 (Q979F2), rpo6 (P58232)
- Thermosipho africanus (strain TCF52B): rpoB (B7ICR3), rpoC (B7ICR2), rpoZ (B7IFG6)
- Thermosipho melanesiensis (strain DSM 12029 / CIP 104789 / BI429): rpoA (A6LLP1), rpoB (A6LKB8), rpoC (A6LKB7), rpoZ (A6LJ74)
- Thermosynechococcus vestitus (strain NIES-2133 / IAM M-273 / BP-1): rpoA (Q8DML0), rpoB (Q8DL55), rpoC1 (Q8DL56), rpoC2 (Q8DL57), rpoZ (Q8DGQ8)
- Thermotoga maritima (strain ATCC 43589 / DSM 3109 / JCM 10099 / NBRC 100826 / MSB8): rpoA (Q9X1I2), rpoB (P29398), rpoC (P36252), rpoZ (Q9X214)
- Thermotoga neapolitana (strain ATCC 49049 / DSM 4359 / NBRC 107923 / NS-E): rpoC (B9KBJ4), rpoZ (B9K7W8)
- Thermotoga petrophila (strain ATCC BAA-488 / DSM 13995 / JCM 10881 / RKU-1): rpoA (A5IMB1), rpoB (A5IJW3), rpoC (A5IJW2), rpoZ (A5ILC9)
- Thermotoga sp. (strain RQ2): rpoB (B1L935), rpoC (B1L934), rpoZ (B1LAZ3)
- Thermus aquaticus: rpoA (Q9KWU8), rpoB (Q9KWU7), rpoC (Q9KWU6), rpoZ (Q9EVV4)
- Thermus thermophilus: rpoA (Q9Z9H6)
- Thermus thermophilus (strain ATCC 27634 / DSM 579 / HB8): rpoA (Q5SHR6), rpoB (Q8RQE9), rpoC (Q8RQE8), rpoZ (Q8RQE7)
- Thermus thermophilus (strain ATCC BAA-163 / DSM 7039 / HB27): rpoA (Q72I32), rpoB (Q72HM5), rpoC (Q72HM6), rpoZ (Q72ID6)
- Thinopyrum bessarabicum (Wheatgrass) (Elytrigia bessarabica): rpoA (P92439)
- Thinopyrum elongatum (Tall wheatgrass) (Elymus elongatus): rpoA (Q8MAI6)
- Thioalkalivibrio sulfidiphilus (strain HL-EbGR7): rpoA (B8GV33), rpoB (B8GV65), rpoZ (B8GQN1)
- Thiobacillus denitrificans (strain ATCC 25259 / T1): rpoA (Q3SLM4), rpoB (Q3SLQ6), rpoC (Q3SLQ5), rpoZ (Q3SLI5)
- Tolumonas auensis (strain DSM 9187 / NBRC 110442 / TA 4): rpoA (C4L7V5), rpoB (C4LBV2), rpoC (C4LBV1), rpoZ (C4L810)
- Toxoplasma gondii: rpoB (Q9MTD3)
- Treponema denticola (strain ATCC 35405 / DSM 14222 / CIP 103919 / JCM 8153 / KCTC 15104): rpoA (Q73PK8), rpoB (Q73JJ7), rpoC (Q73JJ8)
- Treponema pallidum (strain DSM 117211 / Nichols): rpoA (O83242), rpoB (O83269), rpoC (O83270), rpoZ (O83699)
- Treponema pallidum subsp. pallidum (strain SS14): rpoC (B2S2I9)
- Trichlorobacter lovleyi (strain ATCC BAA-1151 / DSM 17278 / SZ) (Geobacter lovleyi): rpoB (B3E7S8), rpoC (B3E7S9), rpoZ (B3E4R5)
- Trichodesmium erythraeum (strain IMS101): rpoA (Q110D1), rpoB (Q110H1), rpoC1 (Q110H2), rpoC2 (Q110H3), rpoZ (Q10YY8)
- Trichormus variabilis (strain ATCC 29413 / PCC 7937) (Anabaena variabilis): rpoA (Q3MF97), rpoB (Q3M5D0), rpoC1 (Q3M5C9), rpoC2 (Q3M5C8), rpoZ (Q3MBJ9)
- Trieres chinensis (Marine centric diatom) (Odontella sinensis): rpoA (P49465), rpoB (P49466), rpoC1 (P49467), rpoC2 (P49468)
- Triticum aestivum (Wheat): rpoA (P12073), rpoB (Q9XPS7), rpoC1 (Q9XPS8), rpoC2 (Q9XPS9)
- Tropheryma whipplei (Whipple's bacillus) (Tropheryma whippelii): rpoB (P59643)
- Tropheryma whipplei (strain TW08/27) (Whipple's bacillus): rpoA (Q820D8), rpoB (P59642), rpoC (Q820D9), rpoZ (Q820D7)
- Tropheryma whipplei (strain Twist) (Whipple's bacillus): rpoA (Q820D4), rpoB (Q93GF2), rpoC (Q820D6), rpoZ (Q820D5)
- Trypanosoma brucei brucei: TRP11 (P16355), TRP4.8 (P17546), TRP5.9 (P17545), P08968
- Tupiella akineta (Green alga) (Pseudendoclonium akinetum): rpoA (Q3ZJ77), rpoB (Q3ZJ93), rpoC1 (Q3ZJ92), rpoC2 (Q3ZJ90)
- Ureaplasma parvum serovar 3 (strain ATCC 27815 / 27 / NCTC 11736): rpoB (B1AIH5), rpoC (B1AIH6)
- Ureaplasma parvum serovar 3 (strain ATCC 700970): rpoA (Q9PQN4), rpoB (Q9PQV6), rpoC (Q9PQV5)
- Ureaplasma urealyticum serovar 10 (strain ATCC 33699 / Western): rpoB (B5ZAZ3), rpoC (B5ZAZ4)
- Vaccinia virus (strain Ankara) (VACV): OPG090 (P68314), RPO132 (O57230), OPG105 (O57204), OPG119 (Q76ZS0), OPG131 (Q76ZQ8), OPG066 (O57187), RPO35 (O57233)
- Vaccinia virus (strain Copenhagen) (VACV): OPG090 (P68315), OPG151 (P68694), OPG105 (P20504), OPG119 (P21034), OPG131 (P68610), OPG103 (P68608), OPG066 (P21082), OPG156 (P21087)
- Vaccinia virus (strain Tian Tan) (VACV): OPG090 (P68316), RPO132 (Q9JF79), RPO35 (Q77TH6)
- Vaccinia virus (strain Western Reserve) (VACV) (Vaccinia virus (strain WR)): OPG090 (P68317), OPG151 (Q76ZP7), OPG105 (P07392), OPG119 (P04310), OPG131 (P68611), OPG103 (P68609), OPG066 (P21603), OPG156 (P24757)
- Variola virus: OPG090 (P0DSU8), OPG151 (P0DST4), OPG105 (P0DOO2), OPG119 (P0DSY0)
- Variola virus (isolate Human/India/Ind3/1967) (VARV) (Smallpox virus): OPG090 (P0DSU7), OPG151 (P0DST3), OPG105 (P0DOO1), OPG119 (P0DSX9), OPG131 (P33813), OPG103 (P33054), OPG066 (P33796), OPG156 (P33812)
- Variovorax paradoxus (strain S110): rpoA (C5CQ75), rpoC (C5CKF4), rpoZ (C5CYY0)
- Verminephrobacter eiseniae (strain EF01-2): rpoA (A1WK92), rpoB (A1WK55), rpoC (A1WK56), rpoZ (A1WQL7)
- Vesicomyosocius okutanii subsp. Calyptogena okutanii (strain HA): rpoA (A5CXI9), rpoB (A5CW25), rpoC (A5CW24), rpoZ (A5CX12)
- Vibrio atlanticus (strain LGP32) (Vibrio splendidus (strain Mel32)): rpoA (B7VLD2), rpoZ (B7VHI0)
- Vibrio campbellii (strain ATCC BAA-1116): rpoA (A7N0H8), rpoB (A7MXF1), rpoC (A7MXF0)
- Vibrio cholerae serotype O1 (strain ATCC 39315 / El Tor Inaba N16961): rpoA (Q9KP08), rpoB (Q9KV30), rpoC (Q9KV29), rpoZ (Q9KNM3)
- Vibrio cholerae serotype O1 (strain ATCC 39541 / Classical Ogawa 395 / O395): rpoA (A5F572), rpoB (A5F3P5), rpoC (A5F3P6), rpoZ (A5F4S8)
- Vibrio cholerae serotype O1 (strain M66-2): rpoA (C3LRN3), rpoZ (C3LSD6)
- Vibrio parahaemolyticus serotype O3:K6 (strain RIMD 2210633): rpoA (Q87SZ0), rpoB (Q87KQ4), rpoC (Q87KQ5), rpoZ (Q87TB0)
- Vibrio vulnificus (strain CMCP6): rpoA (Q8DE63), rpoB (Q8DD20), rpoC (Q8DD19), rpoZ (Q8DDV5)
- Vibrio vulnificus (strain YJ016): rpoA (Q7MPG4), rpoB (Q7MGR8), rpoC (Q7MGS0), rpoZ (Q7MPX0)
- Vitis vinifera (Grape): rpoA (Q0ZIY7), rpoB (Q0ZJ28), rpoC1 (Q0ZJ29), rpoC2 (Q0ZJ30)
- Weissella hellenica: rpoC (P96177)
- Weissella paramesenteroides (Leuconostoc paramesenteroides): rpoC (P96178)
- Welwitschia mirabilis (Tree tumbo) (Welwitschia bainesii): rpoC1 (B2Y1V6), rpoC2 (B2Y1V7)
- Wigglesworthia glossinidia brevipalpis: rpoA (Q8D1Y8), rpoB (Q8D233), rpoC (Q8D232), rpoZ (Q8D2E9)
- Wolbachia pipientis: rpoB (Q93MK7)
- Wolbachia pipientis subsp. Culex pipiens (strain wPip): rpoZ (B3CMP5)
- Wolbachia pipientis wMel: rpoA (Q73HA9), rpoBC (Q73IW9), rpoZ (Q73FM5)
- Wolbachia sp. subsp. Brugia malayi (strain TRS): rpoA (Q5GSW7), rpoBC (Q5GRY9), rpoZ (Q5GSP9)
- Wolbachia sp. subsp. Drosophila simulans (strain wRi): rpoZ (C0R512)
- Wolinella succinogenes (strain ATCC 29543 / DSM 1740 / CCUG 13145 / JCM 31913 / LMG 7466 / NCTC 11488 / FDC 602W) (Vibrio succinogenes): rpoA (Q7M8F7), rpoBC (Q7MA56), rpoZ (Q7MSQ0)
- Xanthobacter versatilis: rpoA (A7IPP6), rpoB (A7IKQ0), rpoC (A7IKQ1), rpoZ (A7IM18)
- Xanthomonas campestris pv. campestris (strain 8004): rpoA (Q4URG3), rpoB (Q4URD2), rpoC (Q4URD3), rpoZ (Q4UY42)
- Xanthomonas campestris pv. campestris (strain ATCC 33913 / DSM 3586 / NCPPB 528 / LMG 568 / P 25): rpoA (P0A0Y1), rpoB (Q8PC56), rpoC (Q8PC55), rpoZ (P66733)
- Xanthomonas campestris pv. campestris (strain B100): rpoA (B0RU58), rpoB (B0RU89), rpoC (B0RU88), rpoZ (B0RP99)
- Xanthomonas citri pv. citri (strain 306): rpoA (P0A0Y2), rpoB (Q8PNT0), rpoC (Q8PNS9), rpoZ (P66732)
- Xanthomonas euvesicatoria pv. vesicatoria (strain 85-10) (Xanthomonas campestris pv. vesicatoria): rpoA (Q3BWV9), rpoB (Q3BWZ1), rpoC (Q3BWZ0), rpoZ (Q3BPS1)
- Xanthomonas oryzae pv. oryzae (strain KACC10331 / KXO85): rpoA (Q5GWV9), rpoB (Q5GWS6), rpoC (Q8KTH8), rpoZ (Q5H3R9)
- Xanthomonas oryzae pv. oryzae (strain MAFF 311018): rpoA (Q2P009), rpoB (Q2NZX8), rpoC (Q2NZX9), rpoZ (Q2P6M7)
- Xanthomonas oryzae pv. oryzae (strain PXO99A): rpoA (B2SQT4), rpoB (B2SQQ1), rpoC (B2SQQ2)
- Xylella fastidiosa (strain 9a5c): rpoA (P66712), rpoB (Q9PA86), rpoC (Q9PA87), rpoZ (Q9PD77)
- Xylella fastidiosa (strain M12): rpoA (B0U5M3), rpoB (B0U5X7), rpoC (B0U5X6), rpoZ (B0U6W4)
- Xylella fastidiosa (strain M23): rpoA (B2I8J3), rpoB (B2IA68), rpoC (B2IA67)
- Xylella fastidiosa (strain Temecula1 / ATCC 700964): rpoA (P66713), rpoB (Q87A32), rpoC (Q87A33), rpoZ (Q87DG6)
- Yaba-like disease virus (YLDV): RPO7 (Q9DHQ8)
- Yersinia enterocolitica serotype O:8 / biotype 1B (strain NCTC 13174 / 8081): rpoA (A1JS01), rpoB (A1JII0), rpoC (A1JII1), rpoZ (A1JHV7)
- Yersinia pestis: rpoA (Q8ZJ87), rpoB (Q8ZAP5), rpoC (Q8D1H3), rpoZ (Q8ZJQ3)
- Yersinia pestis (strain Pestoides F): rpoA (A4TH15), rpoB (A4TS29), rpoC (A4TS28), rpoZ (A4TSE7)
- Yersinia pestis bv. Antiqua (strain Angola): rpoB (A9R0H8), rpoC (A9R0H9), rpoZ (A9R664)
- Yersinia pestis bv. Antiqua (strain Antiqua): rpoA (Q1C2X1), rpoB (Q1C1U1), rpoC (Q1C1U2), rpoZ (Q1C257)
- Yersinia pestis bv. Antiqua (strain Nepal516): rpoA (Q1CCW8), rpoB (Q1CN78), rpoC (Q1CN77), rpoZ (Q1CCZ2)
- Yersinia pseudotuberculosis serotype I (strain IP32953): rpoA (Q664U6), rpoB (Q66FQ2), rpoC (Q66FQ1), rpoZ (Q66GE6)
- Yersinia pseudotuberculosis serotype IB (strain PB1/+): rpoB (B2K113), rpoC (B2K114), rpoZ (B2JYM2)
- Yersinia pseudotuberculosis serotype O:1b (strain IP 31758): rpoA (A7FNL0), rpoB (A7FNI3), rpoC (A7FNI2), rpoZ (A7FCR3)
- Yersinia pseudotuberculosis serotype O:3 (strain YPIII): rpoB (B1JJJ9), rpoC (B1JJK0), rpoZ (B1JQZ5)
- Zea mays (Maize): rpoA (P09562), rpoB (P16023), rpoC1 (P16024), rpoC2 (P16025), P10581
- Zygnema circumcarinatum (Green alga): rpoA (Q32RM8), rpoB (Q32RG0), rpoC1 (Q32RG1), rpoC2 (Q32RG2)
- Zymomonas mobilis subsp. mobilis (strain ATCC 31821 / ZM4 / CP4): rpoA (Q5NQ40), rpoB (Q5NPK5), rpoC (Q5NPK4), rpoZ (Q5NLR6)
